NB4
Organism: Homo sapiens
Source: CSPA celltype, cell type

Members (250):
1. ABCA1, ABCC1, ABCC5, ACE, ACP2, ADAM10, ADAM15, ADCY7, ADCY9, ADGRE2, ADGRE3, ADGRE5, ALCAM, ANO6, ANPEP, AOC3, APLP2, APMAP, ATG9A, ATP1B1, ATP1B3, ATP6AP1, B3GNT2, BIRC6, BSG, BST2, BTN2A1, C1orf159, CACNA2D1, CADM4, CALR, CALU, CCDC126, CD101, CD151, CD244, CD276, CD33, CD36, CD38, CD44, CD46, CD47, CD48, CD55, CD58, CD59, CD63, CD70, CD82
2. CD83, CD84, CD86, CELSR1, CHST11, CHST12, CLDND1, CLEC12A, CLU, CNNM4, COLEC12, CPD, CR1, CTSC, CYBB, DSG2, ECE1, ELOVL4, EMB, EMC1, EMP3, EPHB2, EPHB4, EPX, F3, FAM234A, FAM234B, FAP, FCAR, FCGR1A, FGFR1, FGFRL1, GABRA2, GGT1, GGT5, GNPTAB, GOLM1, GOLM2, GPR107, GUSB, HNRNPK, HS2ST1, HSP90B1, HYOU1, ICAM1, ICAM2, ICAM3, ICAM5, ICOSLG, IFNAR1
3. IFNGR1, IGF1R, IGF2R, IL17RA, IL1RAP, IL27RA, IL2RG, INSR, ITGA4, ITGA5, ITGA6, ITGAM, ITGB1, ITGB2, JAG1, KCNE3, L1CAM, LAIR1, LAMP1, LAMP2, LGALS3BP, LIFR, LMAN2, LMBRD1, LMBRD2, LNPEP, LRRC15, LRRC8A, LTBR, LY75, M6PR, MCAM, MERTK, MFAP4, MGAT5, MILR1, MME, MPO, MPZL1, MRC2, MSLN, NCAM1, NCR3LG1, NCSTN, NECTIN1, NEO1, NLGN2, NOTCH1, NPTN, NRP1
4. NUP210, P2RX1, P2RX4, P2RY11, P2RY8, PACC1, PCYOX1, PECAM1, PIEZO1, PILRA, PLAU, PLAUR, PLD3, PLOD1, PLTP, PLXNA1, PLXNB2, PLXND1, PRG2, PRNP, PTAFR, PTGDR2, PTGFRN, PTK7, PTPRC, PTPRG, PTPRJ, PTPRS, PVR, RET, RPN1, RTN4R, RYK, S1PR2, S1PR4, SCARB1, SCARB2, SEL1L, SEMA4B, SEMA4D, SEMA7A, SERPINH1, SIGLEC5, SIRPA, SIRPB1, SLC12A2, SLC12A6, SLC12A9, SLC19A1, SLC19A2
5. SLC1A4, SLC1A5, SLC22A16, SLC22A4, SLC22A5, SLC26A2, SLC26A6, SLC29A1, SLC29A2, SLC2A1, SLC2A5, SLC36A4, SLC39A10, SLC39A14, SLC39A6, SLC3A2, SLC43A1, SLC43A3, SLC44A2, SLC4A7, SLC5A3, SLC7A1, SLC7A2, SORL1, SSR1, SSR2, ST3GAL4, STAB1, STT3A, STT3B, SUN2, SYPL1, TFRC, TGFB1, THBD, TIE1, TIMP1, TLR2, TM9SF3, TMED4, TMED9, TMEM245, TMEM248, TMEM30A, TMEM87A, TSPAN3, TTYH3, VASN, VSIR, VTN